Carbon chain elongation microorganism stimulates caproate production from ethanol and acetate under applied voltage regulation
Carbon chain elongation microorganism stimulates caproate production from ethanol and acetate under applied voltage regulation. Jing Li, et al. Front Microbiol. 2025;16(NA). PMC12213838, F8

Tax4fun predicted chain elongation related metabolic pathway’s function

Automatic matches of the figure's words to Homo sapiens gene names (unchecked): SCGB2B3P, NDUFAB1, CPAT1, FANCB, CNDP2
